# Luteoskyrin
KEGG compound C16763

Properties
- Formula: C30H22O12
- Exact mass: 574.1111
- Mol weight: 574.49

Classification
- Natural toxins > Fungal toxins > Mycotoxins > Others

Cross-references
- CAS: 21884-44-6
- PubChem: 96023287
- NIKKAJI: J34.121E
